# CMP-N-acetylneuraminate + GD1b <=> CMP + GT1b
KEGG reaction R05949

Equation:
CMP-N-acetylneuraminate + GD1b <=> CMP + GT1b

Pathways:
* Glycosphingolipid biosynthesis - ganglio series (map00604)
* Metabolic pathways (map01100)

Enzymes:
* 2.4.99.3 Transferred to (EC 2.4.3.2)

Orthologs:
* beta-galactoside alpha-2,3-sialyltransferase (sialyltransferase 4A) (ST3GAL1, K00780): human ST3GAL1
* beta-galactoside alpha-2,3-sialyltransferase (sialyltransferase 4B) (ST3GAL2, K03368): human ST3GAL2

Comment:
* Same as: R05116
